UxaR regulon
Thermotoga sp. RQ2, RegPrecise 3

Biological process: Galacturonate utilization; Pectin utilization
Regulator family: GntR/Others
Regulator locus tag: TRQ2_0496
Regulog: UxaR - Thermotogales
Regulator type: Transcription factor
Regulation mode: repressor
Size: 18 genes in 5 operons
Method: comparative genomics reconstruction; positions are relative to the first gene's start codon

Regulated operons:
- pelA. Site: TGAAACATCAGATATCT at -35 (score 6.4). Genes: pelA (TRQ2_0511): Pectate lyase precursor (EC 4.2.2.2).
- kdgA-kdgK-uxuB-uxuA. Site: TTAAACATCACATATCA at -29 (score 6.2). Genes: kdgA (TRQ2_0881): 2-dehydro-3-deoxyphosphogluconate aldolase; kdgK (TRQ2_0880): 2-keto-3-deoxygluconate kinase (EC 2.7.1.45); uxuB (TRQ2_0879): D-mannonate oxidoreductase (EC 1.1.1.57); uxuA (TRQ2_0878): Mannonate dehydratase (EC 4.2.1.8).
- aldH-pelB-gnd-uxaR-uxaE-uxuB2-gntE-gntK. Site: TGAAACATCAAACATCT at -29 (score 6.4). Genes: aldH (TRQ2_0499): alcohol dehydrogenase, zinc-containing; pelB (TRQ2_0498): Polygalacturonase (EC 3.2.1.15); gnd (TRQ2_0497): 6-phosphogluconate dehydrogenase, decarboxylating (EC 1.1.1.44); uxaR (TRQ2_0496): Regulator of pectin and galacturonate utilization, GntR family; uxaE (TRQ2_0495): D-tagaturonate epimerase; uxuB2 (TRQ2_0494): D-mannonate dehydrogenase (EC 1.1.1.57), NADPH-dependent; gntE (TRQ2_0493): novel D-mannonate-D-gluconate epimerase; gntK (TRQ2_0492): Gluconokinase (EC 2.7.1.12).
- aguE-aguF-aguG. Site: TGAAGTATCAGACATCA at -50 (score 5.4). Genes: aguE (TRQ2_0512): Alpha-1,4-digalacturonate ABC transporter, substrate binding protein; aguF (TRQ2_0513): Alpha-1,4-digalacturonate ABC transporter, permease protein 1; aguG (TRQ2_0514): Alpha-1,4-digalacturonate ABC transporter, permease protein 2.
- TRQ2_0500-pemA. Site: CAAAATATCAGATATCA at -36 (score 5.2). Genes: TRQ2_0500: Sugar ABC transporter, substrate-binding component; pemA (TRQ2_0501): Putative pectinesterase (EC 3.1.1.11).
